#  4-hydroxy-tetrahydrodipicolinate reductase (Dihydrodipicolinate reductase, dapB, UniProt P04036)

Organism: Escherichia coli K-12
EC: 1.17.1.8
Copies in the complex: 4

## Function
Involved in dihydrodipicolinate reductase activity. 2,3,4,5-tetrahydrodipicolinate + NAD(P)(+) = 2,3-dihydrodipicolinate + NAD(P)H.

## Reactions catalysed
(2S,4S)-4-hydroxy-2,3,4,5-tetrahydrodipicolinate + Hydrogen Ion + NADPH => Water + NADP + (S)-2,3,4,5-tetrahydrodipicolinate